MNXR157427: reaction in the MetaNetX namespace

Reaction: 2 Hydantoin-propionate = 2 imidazole-4-acetate + O2
Not balanced or not checked.

The same reaction in each source database:
- BiGG FBFMO: O2 O2 + 2 Imidazole-4-acetate = 2 Hydantoin-propionate
